Ortholog: NAD(P)H-quinone oxidoreductase subunit J
KEGG ortholog K05581
Symbol: ndhJ
EC: 7.1.1.2

Reactions catalysed:
  Ubiquinone + NADH + H+ + 4 H+ <=> Ubiquinol + NAD+ + 4 H+ (R11945)

Pathways:
  Oxidative phosphorylation (map00190)
  Metabolic pathways (map01100)

Modules:
  NAD(P)H:quinone oxidoreductase, chloroplasts and cyanobacteria (M00145)

Functional classification:
  Enzymes > 7. Translocases > 7.1  Catalysing the translocation of protons > 7.1.1  Linked to oxidoreductase reactions > 7.1.1.2  NADH:ubiquinone reductase (H+-translocating)

Genes in model organisms:
  Arabidopsis thaliana (thale cress): ndhJ
  Oryza sativa japonica (Japanese rice): ndhJ
  Synechocystis sp. PCC 6803: ndhJ

Cross-references:
  COG: COG0852
  GO: 0008137
